2-amino-3,8-dimethylimidazo(4,5-f)quinoxaline
Homo sapiens, Comparative Toxicogenomics Database, MeSH C036990

2-amino-3,8-dimethylimidazo(4,5-f)quinoxaline results in increased expression of mRNA:
- ABCD3, ADORA2B, ALDH3A1, ANLN, APAF1, ASAP1, ATP11B, CDC25C, CDK1, CDK13, CEP55, CFAP45, COL9A2, DAPL1, DDX42, DIAPH3, DUOX2, DUSP16, E2F7, ERCC6L, ESCO2, GABPB1, GJC3, GPATCH1, IL3RA, INCENP, INPP5D, KCNV1, KCTD2, KIF1B, KLF1, KNL1, LAMA1, LRRC58, MAT2A, MKI67, NEK2, NMU, ORC1, POTED, RAB7B, RAD51AP1, RAD54L, RNF125, RPS6KA5, RRM2, S100A2, SHCBP1, SLC7A11, TBC1D25, TNFSF9, TOP2A, TRIM63, TRIM72, UBE2J2, UHRF1, WASL, ZNF343, ZNF799 (PMID 20816883)
- CYP1A1, CYP1A2, CYP1B1, HMOX1, NFE2L2 (PMID 20307560)
- FOXO1, G6PC1, PCK1, PPARA (PMID 37005939)
- BCL2, CDKN1A, GADD45A (PMID 23810796)
- UGT1A1 (PMID 22138251)

2-amino-3,8-dimethylimidazo(4,5-f)quinoxaline results in decreased expression of mRNA:
- ABCC9, ACSS1, ADSS2, ARG1, C1QTNF7, CACNA1D, CASP8, CCDC47, CFHR4, CLDN14, CLYBL, CSGALNACT1, CYP2C8, MT-CYB, DHRS2, DMXL2, EGR1, FAM153A, FOS, FSD1, GNAT1, GNMT, H6PD, HIPK3, IMPG2, KIFC1, KLF6, LIF, NR0B2, PDZD7, PGM5, PIP5KL1, PRSS21, RAD23B, RAPGEF1, RBBP6, RNF186, SERPINI2, SLC15A1, SLC2A14, SPDYE1, TAS2R20, VAMP1, VIL1, YAP1 (PMID 20816883)
- ERCC1, FHIT, PIM2, SMYD3, TRAPPC9 (PMID 22100608)
- BAX (PMID 23810796)
- GSTA1 (PMID 22138251)
- PPARGC1A (PMID 37005939)

2-amino-3,8-dimethylimidazo(4,5-f)quinoxaline results in increased expression of protein:
- BCL2, CDKN1A, TP53 (PMID 23810796)
- AHR (PMID 27644595)

2-amino-3,8-dimethylimidazo(4,5-f)quinoxaline results in decreased activity of protein:
- SLC22A2, SLC22A3 (PMID 30189235)
- ESR1 (PMID 16533016)

2-amino-3,8-dimethylimidazo(4,5-f)quinoxaline results in increased activity of protein:
- CASP3, CYP1A2 (PMID 20307560)

2-amino-3,8-dimethylimidazo(4,5-f)quinoxaline results in increased phosphorylation of protein:
- CEBPB (PMID 23208499)

2-amino-3,8-dimethylimidazo(4,5-f)quinoxaline results in decreased phosphorylation of protein:
- FOXO1 (PMID 37005939)

2-amino-3,8-dimethylimidazo(4,5-f)quinoxaline results in increased expression of protein modified form:
- H2AX (PMID 28160022)

2-amino-3,8-dimethylimidazo(4,5-f)quinoxaline affects the activity of polymorphism:
- NAT2 (PMID 37423373)

Interactions in context:
- AHR mutant form inhibits the reaction [2-amino-3,8-dimethylimidazo(4,5-f)quinoxaline results in increased expression of CYP1A1 mRNA] (PMID 20816883)
- AHR mutant form inhibits the reaction [2-amino-3,8-dimethylimidazo(4,5-f)quinoxaline results in increased expression of CYP1A2 mRNA] (PMID 20816883)
- [2-amino-3,8-dimethylimidazo(4,5-f)quinoxaline co-treated with Insulin] results in decreased phosphorylation of AKT1 protein (PMID 37005939)
- [2-amino-3,8-dimethylimidazo(4,5-f)quinoxaline co-treated with Insulin] results in decreased phosphorylation of AKT2 protein (PMID 37005939)
- [2-amino-3,8-dimethylimidazo(4,5-f)quinoxaline co-treated with Insulin] results in decreased phosphorylation of AKT3 protein (PMID 37005939)
- ARNT protein affects the susceptibility to 2-amino-3,8-dimethylimidazo(4,5-f)quinoxaline (PMID 23208499)
- [2-amino-3,8-dimethylimidazo(4,5-f)quinoxaline co-treated with 2-amino-1-methyl-6-phenylimidazo(4,5-b)pyridine] results in increased activity of CASP3 protein (PMID 20307560)
- CEBPB protein affects the susceptibility to 2-amino-3,8-dimethylimidazo(4,5-f)quinoxaline (PMID 23208499)
- [2-amino-3,8-dimethylimidazo(4,5-f)quinoxaline co-treated with 2-amino-1-methyl-6-phenylimidazo(4,5-b)pyridine] results in increased expression of CYP1A1 mRNA (PMID 20307560)
- alpha-naphthoflavone inhibits the reaction [2-amino-3,8-dimethylimidazo(4,5-f)quinoxaline results in increased expression of CYP1A1 mRNA] (PMID 20816883)
- CYP1A1 affects the activity of 2-amino-3,8-dimethylimidazo(4,5-f)quinoxaline (PMID 2334931)
- [2-amino-1-methyl-6-phenylimidazo(4,5-b)pyridine co-treated with 2-amino-3,8-dimethylimidazo(4,5-f)quinoxaline] results in increased expression of CYP1A2 mRNA (PMID 20307560)
- alpha-naphthoflavone inhibits the reaction [2-amino-3,8-dimethylimidazo(4,5-f)quinoxaline results in increased expression of CYP1A2 mRNA] (PMID 20816883)
- CYP1A2 protein affects the metabolism of 2-amino-3,8-dimethylimidazo(4,5-f)quinoxaline (PMID 2655891)
- [CYP1A2 protein co-treated with POR protein co-treated with OAT protein] results in increased susceptibility to 2-amino-3,8-dimethylimidazo(4,5-f)quinoxaline (PMID 10503888, 9581821)
- CYP1A2 protein results in decreased activity of 2-amino-3,8-dimethylimidazo(4,5-f)quinoxaline (PMID 20192249)
- CYP1A2 protein results in increased hydroxylation of and results in increased activity of 2-amino-3,8-dimethylimidazo(4,5-f)quinoxaline (PMID 9202738)
- [CYP1A2 protein results in increased metabolism of 2-amino-3,8-dimethylimidazo(4,5-f)quinoxaline] which results in increased chemical synthesis of 2-amino-3,8-dimethylimidazo(4,5-f)quinoxaline metabolite (PMID 20192249)
- [CYP1A2 protein results in increased metabolism of 2-amino-3,8-dimethylimidazo(4,5-f)quinoxaline] which results in increased chemical synthesis of 2-amino-4-hydroxymethyl-3,8-dimethylimidazo(4,5-f)quinoxaline (PMID 20192249)
- CYP1A2 protein results in increased metabolism of and results in increased susceptibility to 2-amino-3,8-dimethylimidazo(4,5-f)quinoxaline (PMID 28160022)
- CYP1A2 protein results in increased oxidation of 2-amino-3,8-dimethylimidazo(4,5-f)quinoxaline (PMID 20192249, 22118226)
- CYP1A2 results in increased activity of 2-amino-3,8-dimethylimidazo(4,5-f)quinoxaline (PMID 2334931)
- CYP1A2 results in increased oxidation of 2-amino-3,8-dimethylimidazo(4,5-f)quinoxaline (PMID 10503887)
- xanthohumol inhibits the reaction [2-amino-3,8-dimethylimidazo(4,5-f)quinoxaline results in increased expression of CYP1A2 mRNA] (PMID 22138251)
- [2-amino-1-methyl-6-phenylimidazo(4,5-b)pyridine co-treated with 2-amino-3,8-dimethylimidazo(4,5-f)quinoxaline] results in increased expression of CYP1B1 mRNA (PMID 20307560)
- CYP1B1 protein affects the susceptibility to 2-amino-3,8-dimethylimidazo(4,5-f)quinoxaline (PMID 19223546)
- [CYP3A7 co-treated with NAT2] results in increased susceptibility to 2-amino-3,8-dimethylimidazo(4,5-f)quinoxaline (PMID 7625840)
- EPS8L3 protein affects the susceptibility to 2-amino-3,8-dimethylimidazo(4,5-f)quinoxaline (PMID 19223546)
- 2-amino-3,8-dimethylimidazo(4,5-f)quinoxaline inhibits the reaction [Estradiol results in increased activity of ESR1 protein] (PMID 16533016)
- GSTM1 gene polymorphism affects the susceptibility to 2-amino-3,8-dimethylimidazo(4,5-f)quinoxaline (PMID 22564066)
- GSTP1 protein affects the susceptibility to 2-amino-3,8-dimethylimidazo(4,5-f)quinoxaline (PMID 19223546)
- GSTT1 gene polymorphism affects the susceptibility to 2-amino-3,8-dimethylimidazo(4,5-f)quinoxaline (PMID 22564066)
- [2-amino-1-methyl-6-phenylimidazo(4,5-b)pyridine co-treated with 2-amino-3,8-dimethylimidazo(4,5-f)quinoxaline] results in increased expression of HMOX1 mRNA (PMID 20307560)
- [2-amino-3,8-dimethylimidazo(4,5-f)quinoxaline affects the activity of NAT2 polymorphism] which affects the chemical synthesis of Glucose (PMID 37423373)
- NAT2 protein results in increased metabolism of and results in increased susceptibility to 2-amino-3,8-dimethylimidazo(4,5-f)quinoxaline (PMID 28160022)
- [xanthohumol co-treated with 2-amino-3,8-dimethylimidazo(4,5-f)quinoxaline] results in increased expression of NAT2 mRNA (PMID 22138251)
- [2-amino-3,8-dimethylimidazo(4,5-f)quinoxaline co-treated with 2-amino-1-methyl-6-phenylimidazo(4,5-b)pyridine] results in increased expression of NFE2L2 mRNA (PMID 20307560)
- PTGS1 protein results in increased metabolism of 2-amino-3,8-dimethylimidazo(4,5-f)quinoxaline (PMID 11159734)
- PTGS2 protein results in increased metabolism of 2-amino-3,8-dimethylimidazo(4,5-f)quinoxaline (PMID 11159734)
- 2-amino-3,8-dimethylimidazo(4,5-f)quinoxaline inhibits the reaction [SLC22A2 protein results in increased import of 4-(4-(dimethylamino)styryl)-1-methylpyridinium iodide] (PMID 30189235)
- 2-amino-3,8-dimethylimidazo(4,5-f)quinoxaline inhibits the reaction [SLC22A3 protein results in increased import of 4-(4-(dimethylamino)styryl)-1-methylpyridinium iodide] (PMID 30189235)
- [xanthohumol co-treated with 2-amino-3,8-dimethylimidazo(4,5-f)quinoxaline] results in increased expression of UGT1A2 mRNA (PMID 22138251)

Effects on cell and tissue processes:
- 2-amino-3,8-dimethylimidazo(4,5-f)quinoxaline results in increased DNA catabolic process, in Hep G2 Cells (PMID 23810796)
- 2-amino-3,8-dimethylimidazo(4,5-f)quinoxaline results in increased DNA modification, in Hep G2 Cells (PMID 20583320)
- [2-amino-3,8-dimethylimidazo(4,5-f)quinoxaline results in increased DNA modification] which results in increased oxidation of Purines, in Hep G2 Cells (PMID 20583320)
- [2-amino-3,8-dimethylimidazo(4,5-f)quinoxaline results in increased DNA modification] which results in increased oxidation of Pyrimidines, in Hep G2 Cells (PMID 20583320)
- Catechin inhibits the reaction [2-amino-3,8-dimethylimidazo(4,5-f)quinoxaline results in increased DNA modification], in Hep G2 Cells (PMID 20583320)
- Catechin inhibits the reaction [[2-amino-3,8-dimethylimidazo(4,5-f)quinoxaline results in increased DNA modification] which results in increased oxidation of Purines], in Hep G2 Cells (PMID 20583320)
- 2-amino-3,8-dimethylimidazo(4,5-f)quinoxaline results in increased negative regulation of mitotic cell cycle, in Hep G2 Cells (PMID 23810796)
- 2-amino-3,8-dimethylimidazo(4,5-f)quinoxaline results in increased positive regulation of gluconeogenesis, in Liver, Hepatocytes (PMID 37005939)
